Cytosine
Oryzias latipes, Comparative Toxicogenomics Database, MeSH D003596

Effects on cell and tissue processes:
- [bisphenol A affects cytosine metabolic process] which results in decreased abundance of Cytosine, in Ovary (PMID 37581432)
